3 reactions in ModelSEED biochemistry, ordered through shared intermediates.

1. 2 Isopentenyldiphosphate + DMAPP => 2 PPi + (2Z,6Z)-Farnesyl diphosphate
  dimethylallyl-diphosphate:isopentenyl-diphosphate cistransferase (adding 2 isopentenyl units), rxn16477; EC 2.5.1.92
2. (2Z,6Z)-Farnesyl diphosphate => PPi + (-)-endo-alpha-Bergamotene
  (2Z,6Z)-farnesyl diphosphate lyase (cyclizing;(-)-endo-alpha-bergamotene-forming), rxn16449; EC 4.2.3.54
3. (2Z,6Z)-Farnesyl diphosphate <=> PPi + (+)-endo-beta-Bergamotene
  (2Z,6Z)-farnesyl diphosphate lyase (cyclizing;(+)-endo-beta-bergamotene-forming), rxn16451; EC 4.2.3.53

These steps belong to the MetaCyc pathway bergamotene biosynthesis II.
Classes: Bergamotene Biosynthesis; Sesquiterpenoid Biosynthesis; Terpenoid Biosynthesis; Secondary Metabolite Biosynthesis